# CK2 alpha

Organism: Rattus norvegicus
Source: Phospho.ELM

Substrates and sites (1):
- Eif5 (eukaryotic translation initiation factor 5): S174 KGKDKENGSVSTSETPPPPPP; S387 IKWLKEAEEESSGGEEEDEDE; S388 KWLKEAEEESSGGEEEDEDEN; PMID 11861906
